FBXL8 (Homo sapiens): relations recorded in Comparative Toxicogenomics Database
This database curates links between chemicals and genes. Its gene-to-gene pairs are inferred by rule, often only because both genes are linked to the same chemical, so the cited papers may not show a direct effect.

FBXL8 is affected by CGP 52608 [PMID 28238834]; N(alpha)-methyl-L-tryptophan [PMID 31054353]; N-methyl-4-phenylpyridinium [PMID 32870474]; Selenium [PMID 19244175]; benzo[a]pyrene [PMID 20064835]; bisphenol A [PMID 31601247]; cisplatin [PMID 27392435]; entinostat [PMID 32870474]; formaldehyde [PMID 27905399]; rotenone [PMID 32870474]; sunitinib [PMID 31533062]; triclosan [PMID 30510588].
FBXL8 is in a complex with RORA.